Mfn1 (MGI:MGI:1914664)
GO-CAM causal activity model. Organism: Mus musculus.

Annotated activities:
- Mfn1 acts causally upstream of or within mitochondrial fusion [PMID 12527753]
- Mfn1 has protein binding; input Mfn1 [PMID 12527753]
- Mfn1 has protein binding; input Bax [PMID 20671748]
- Mfn1 has protein binding; input Bcl2l1 [PMID 20671748]
- Mfn1 has protein binding; input Mfn2 [PMID 12527753]
Other statements:
- Mfn1 (located in mitochondrion) [PMID 18614015]